An enzyme

Reaction
- UDP-2-acetamido-3-amino-2,3-dideoxy-alpha-D-glucuronate + 2-oxoglutarate = UDP-2-acetamido-2-deoxy-alpha-D-ribo-hex-3-uluronate + L-glutamate

Reactions in KEGG
- UDP-2-acetamido-2-deoxy-alpha-D-ribo-hex-3-uluronate + L-Glutamate <=> UDP-2-acetamido-3-amino-2,3-dideoxy-alpha-D-glucuronate + 2-Oxoglutarate (R10141)

Substrates
- UDP-2-acetamido-3-amino-2,3-dideoxy-alpha-D-glucuronate; 2-oxoglutarate

Products
- UDP-2-acetamido-2-deoxy-alpha-D-ribo-hex-3-uluronate; L-glutamate

Pathways
- O-Antigen nucleotide sugar biosynthesis (map00541)
- Metabolic pathways (map01100)

Name of this enzyme: UDP-2-acetamido-2-deoxy-ribo-hexuluronate aminotransferase
EC 2.6.1.98
Class: Transferases > Transferring nitrogenous groups > Transaminases
Systematic name: UDP-2-acetamido-3-amino-2,3-dideoxy-alpha-D-glucuronate:2-oxoglutarate aminotransferase
Also called: WbpE; WlbC

Comment
- A pyridoxal 5'-phosphate protein. This enzyme participates in the biosynthetic pathway for UDP-alpha-D-ManNAc3NAcA (UDP-2,3-diacetamido-2,3-dideoxy-alpha-D-mannuronic acid), an important precursor of B-band lipopolysaccharide. The enzymes from Pseudomonas aeruginosa serotype O5 and Thermus thermophilus form a complex with the previous enzyme in the pathway, EC 1.1.1.335 (UDP-N-acetyl-2-amino-2-deoxyglucuronate oxidase).

Orthologs
- UDP-2-acetamido-2-deoxy-ribo-hexuluronate aminotransferase (wbpE, wlbC, K13017)

History
- EC 2.6.1.98 created 2012

References
- Westman EL et al. Characterization of WbpB, WbpE, and WbpD and reconstitution of a pathway for the biosynthesis of UDP-2,3-diacetamido-2,3-dideoxy-D-mannuronic acid in Pseudomonas aeruginosa. J Biol Chem 284:11854-62 (2009) PMID:19282284
- Larkin A and Imperiali B. Biosynthesis of UDP-GlcNAc(3NAc)A by WbpB, WbpE, and WbpD: enzymes in the Wbp pathway responsible for O-antigen assembly in Pseudomonas aeruginosa PAO1. Biochemistry 48:5446-55 (2009) PMID:19348502
- Larkin A et al. Structural analysis of WbpE from Pseudomonas aeruginosa PAO1: a nucleotide sugar  aminotransferase involved in O-antigen assembly. Biochemistry 49:7227-37 (2010) PMID:20604544
